Relations of Homo sapiens ELOA3P in Comparative Toxicogenomics Database, through Pathway Commons

ELOA3P is affected by Resveratrol [PMID 23557933]; benzo[a]pyrene [PMID 22316170, 27901495]; copper(II) sulfate [PMID 19549813]; methylisothiazolinone [PMID 31629900]; silicon dioxide [PMID 25895662].